Reaction: (-)-borneol + NADP(+) = (S)-(-)-citronellal + NADPH
Not balanced or not checked.
Compounds:
- (-)-borneol (MNXM1371485; metacycM:CPD-1908), C10H18O, charge 0, SMILES CC1(C)[C@H]2CC[C@]1(C)C(O)C2
- NADP(+) (MNXM5; chebi:58349), C21H25N7O17P3, charge -3, SMILES NC(=O)C1=CC=C[N+]([C@@H]2O[C@H](COP(=O)([O-])OP(=O)([O-])OC[C@H]3O[C@@H](N4C=NC5=C4N=CN=C5N)[C@H](OP(=O)([O-])[O-])[C@@H]3O)[C@@H](O)[C@H]2O)=C1
- (S)-(-)-citronellal (MNXM6560; chebi:368), C10H18O, charge 0, SMILES CC(C)=CCC[C@H](C)CC=O
- NADPH (MNXM738702; chebi:57783), C21H26N7O17P3, charge -4, SMILES NC(=O)C1=CN([C@@H]2O[C@H](COP(=O)([O-])OP(=O)([O-])OC[C@H]3O[C@@H](N4C=NC5=C4N=CN=C5N)[C@H](OP(=O)([O-])[O-])[C@@H]3O)[C@@H](O)[C@H]2O)C=CC1

The same reaction in each source database:
- ModelSEED: NADP + H+ + (-)-Borneol = NADPH + (S)-(-)-Citronellal

Names: alcohol dehydrogenase [NAD(P)+]; ALCOHOL-DEHYDROGENASE-NADP+-RXN.c.metaexp.CPD-1908_CPD-7986_NADP_NADPH; alcohol dehydrogenase [NAD(P)]; alcohol:NAD(P)+ oxidoreductase; aldehyde reductase (NADPH/NADH); retinal reductase; alcohol dehydrogenase [NAD(P)(+)]
EC numbers: 1.1.1.71 (alcohol dehydrogenase [NAD(P)(+)])
Source identifiers: ModelSEED rxn36024
MetaNetX MNXR181359
